MNXR181130: alcohol dehydrogenase [NAD(P)+]

Reaction: (1S,2R,4R)-neoisodihydrocarveol + NADP(+) = (R)-(+)-citronellal + NADPH
Not balanced or not checked.
EC numbers: 1.1.1.71 (alcohol dehydrogenase [NAD(P)(+)])

The same reaction in each source database:
- ModelSEED rxn35794 (alcohol dehydrogenase [NAD(P)+]; ALCOHOL-DEHYDROGENASE-NADP+-RXN.c.metaexp.CPD-10031_CPD-12885_NADP_NADPH; alcohol dehydrogenase [NAD(P)]; alcohol:NAD(P)+ oxidoreductase; aldehyde reductase (NADPH/NADH); retinal reductase): NADP + H+ + (1S,2R,4R)-Neoiso-dihydrocarveol = NADPH + (R)-(+)-Citronellal
